# Asrgl1
Organism: Mus musculus
Protein name: Isoaspartyl peptidase/L-asparaginase

Receptors in cell-cell communication lists:
Ccr10 (C-C chemokine receptor type 10): listed by OmniPath ligrecextra; stimulation